MNXR186056: reaction in the MetaNetX namespace

Reaction: H(+) (MNXM1) + NADPH (MNXM738702) + Phthiodiolenones (MNXM744306) = NADP(+) (MNXM5) + Phthiodiolones (MNXM744166)
Mass and charge balanced.
Compounds:
- H(+) (MNXM1; mnx:PROTON), H, charge 1, SMILES [H+]
- NADPH (MNXM738702; chebi:57783), C21H26N7O17P3, charge -4, SMILES NC(=O)C1=CN([C@@H]2O[C@H](COP(=O)([O-])OP(=O)([O-])OC[C@H]3O[C@@H](N4C=NC5=C4N=CN=C5N)[C@H](OP(=O)([O-])[O-])[C@@H]3O)[C@@H](O)[C@H]2O)C=CC1
- Phthiodiolenones (MNXM744306; seedM:cpd36847), C26H48O3*2, charge 0, SMILES [*]CCCCCCCCCCCCCCCC(O)CC(O)CCC/C=C(\C)C(=O)C[*]
- NADP(+) (MNXM5; chebi:58349), C21H25N7O17P3, charge -3, SMILES NC(=O)C1=CC=C[N+]([C@@H]2O[C@H](COP(=O)([O-])OP(=O)([O-])OC[C@H]3O[C@@H](N4C=NC5=C4N=CN=C5N)[C@H](OP(=O)([O-])[O-])[C@@H]3O)[C@@H](O)[C@H]2O)=C1
- Phthiodiolones (MNXM744166; seedM:cpd36073), C26H50O3*2, charge 0, SMILES [*]CCCCCCCCCCCCCCC[C@@H](O)C[C@H](O)CCCC[C@H](C)C(=O)C[*]

The same reaction in each source database:
- ModelSEED rxn45022: NADP + Phthiodiolones = NADPH + H+ + Phthiodiolenones
